AMN1 (SGD:S000000362)
GO-CAM causal activity model. Organism: Saccharomyces cerevisiae S288C.

Annotated activities:
- AMN1 acts in mitotic spindle assembly checkpoint signaling [mutant phenotype: PMID 12628189]
- AMN1 acts in mitotic spindle orientation checkpoint signaling [mutant phenotype: PMID 12628189]
- AMN1 acts in negative regulation of septum digestion after cytokinesis [genetic interaction: PMID 30273335]
- AMN1 acts in protein-containing complex disassembly [mutant phenotype: PMID 12628189]
- AMN1 acts in negative regulation of exit from mitosis [mutant phenotype: PMID 12628189]
- AMN1 acts in SCF-dependent proteasomal ubiquitin-dependent protein catabolic process (input ACE2) [mutant phenotype: PMID 30273335]
- AMN1 has small GTPase binding; input TEM1 [physical interaction: PMID 12628189]
Other statements:
- AMN1 (located in cellular bud) [direct assay: PMID 12628189]
- AMN1 (located in cytoplasm) [direct assay: PMID 12628189]
- AMN1 (located in nucleus) [direct assay: PMID 12628189]